citrate lyase subunit alpha / citrate CoA-transferase
KEGG ortholog K01643
Symbol: citF
EC: 2.8.3.10

[Reactions catalysed]
* Citrate <=> Acetate + Oxaloacetate (R00362)

[Pathways]
* Two-component system (map02020)

[Functional classification]
* Enzymes > 2. Transferases > 2.8  Transferring sulfur-containing groups > 2.8.3  CoA-transferases > 2.8.3.10  citrate CoA-transferase

[Genes in model organisms]
* Escherichia coli K-12 MG1655: citF

[Cross-references]
* COG: COG3051
* GO: 0008814

[References]
* Bott M and Dimroth P. Klebsiella pneumoniae genes for citrate lyase and citrate lyase ligase: localization, sequencing, and expression. Mol Microbiol 14:347-56 (1994) PMID:7830578
